Lysine biosynthesis in Clostridium acetobutylicum ATCC 824
Subsystem of OptFlux repository model iCAC490, a genome-scale metabolic model of Clostridium acetobutylicum ATCC 824. It holds 7 reactions and 7 genes.

1. L-Aspartate-4-semialdehyde hydro-lyase (adding pyruvate and, EC 4.2.1.52
   Pyruvate + L-Aspartate 4-semialdehyde <=> 2 H2O + L-2,3-Dihydrodipicolinate  (cytoplasm)
   Genes: CAC2378|CAC3600

2. 2,3,4,5-Tetrahydrodipicolinate:NADP+ oxidoreductase, EC 1.3.1.26
   NADP+ + 2,3,4,5-Tetrahydrodipicolinate <=> NADPH + H+ + L-2,3-Dihydrodipicolinate  (cytoplasm)
   Genes: CAC2379

3. N-Succinyl-LL-2,6-diaminoheptanedioate amidohydrolase, EC 3.5.1.18
   H2O + N-Succinyl-LL-2,6-diaminoheptanedioate <=> Succinate + 0.96 H+ + LL-2,6-Diaminoheptanedioate  (cytoplasm)
   Genes: CAC2723

4. LL-2,6-Diaminoheptanedioate 2-epimerase, EC 5.1.1.7
   LL-2,6-Diaminoheptanedioate <=> meso-2,6-Diaminoheptanedioate  (cytoplasm)
   Genes: CAC2624

5. meso-2,6-diaminoheptanedioate carboxy-lyase (L-lysine-forming), EC 4.1.1.20
   3.9 H+ + meso-2,6-Diaminoheptanedioate => CO2 + L-Lysine  (cytoplasm)
   Genes: CAC0608

6. Succinyl-CoA:2,3,4,5-tetrahydropyridine-2,6-dicarboxylate, EC 2.3.1.117
   H2O + Succinyl-CoA + 2,3,4,5-Tetrahydrodipicolinate <=> CoA + N-Succinyl-2-L-amino-6-oxoheptanedioate  (cytoplasm)
   Genes: CAC2381

7. N-Succinyl-L-2,6-diaminoheptanedioate:2-oxoglutarate, EC 2.6.1.17
   2-Oxoglutarate + N-Succinyl-LL-2,6-diaminoheptanedioate <=> L-Glutamate + N-Succinyl-2-L-amino-6-oxoheptanedioate  (cytoplasm)
   Genes: CAC2380